# RCC1 and BTB domain-containing protein
KEGG ortholog K11494
Symbol: RCBTB

## Diseases
  Retinal dystrophy with or without extraocular anomalies (H02289)

## Functional classification
  KEGG Orthology (KO) > Brite Hierarchies > Protein families: genetic information processing > Chromosome and associated proteins
  Chromosome and associated proteins > Eukaryotic type > Chromosome condensation proteins > Other regulators of chromosome condensation

## Genes in model organisms
  Homo sapiens (human): RCBTB2, RCBTB1
  Mus musculus (house mouse): Rcbtb2, Rcbtb1
  Rattus norvegicus (rat): Rcbtb2, Rcbtb1
  Danio rerio (zebrafish): rcbtb1, rcbtb2

## References
  Mabuchi H et al. Cloning and characterization of CLLD6, CLLD7, and CLLD8, novel candidate genes for leukemogenesis at chromosome 13q14, a region commonly deleted in B-cell chronic lymphocytic leukemia. Cancer Res 61:2870-7 (2001)
